Organism: Synechococcus elongatus (strain ATCC 33912 / PCC 7942 / FACHB-805) (Anacystis nidulans R2)

Member: Phosphomethylpyrimidine synthase, gene thiC (Synpcc7942_1096), UniProt Q31P93, EC 4.1.99.17
  5-amino-1-(5-phospho-beta-D-ribosyl)imidazole + S-adenosyl-L-methionine = 4-amino-2-methyl-5-(phosphooxymethyl)pyrimidine + CO + 5'-deoxyadenosine + formate + L-methionine + 3 H(+) [RHEA:24840]
  Cofactors: [4Fe-4S] cluster
  Function: Catalyzes the synthesis of the hydroxymethylpyrimidine phosphate (HMP-P) moiety of thiamine from aminoimidazole ribotide (AIR) in a radical S-adenosyl-L-methionine (SAM)-dependent reaction.
  Evidence for the pathway: by sequence model
Member: Thiazole synthase, gene thiG (Synpcc7942_0576), UniProt Q31QR1, EC 2.8.1.10
  [ThiS sulfur-carrier protein]-C-terminal-Gly-aminoethanethioate + 2-iminoacetate + 1-deoxy-D-xylulose 5-phosphate = [ThiS sulfur-carrier protein]-C-terminal Gly-Gly + 2-[(2R,5Z)-2-carboxy-4-methylthiazol-5(2H)-ylidene]ethyl phosphate + 2 H2O + H(+) [RHEA:26297]
  Location: Cytoplasm
  Function: Catalyzes the rearrangement of 1-deoxy-D-xylulose 5-phosphate (DXP) to produce the thiazole phosphate moiety of thiamine. Sulfur is provided by the thiocarboxylate moiety of the carrier protein ThiS. In vitro, sulfur can be provided by H(2)S.
  Evidence for the pathway: by sequence model

Sub-pathway: 4-amino-2-methyl-5-diphosphomethylpyrimidine from 5-amino-1-(5-phospho-D-ribosyl)imidazole
Step 2 of 3: Hydroxymethylpyrimidine/phosphomethylpyrimidine kinase, gene thiD (Synpcc7942_2379), UniProt O85786, EC 2.7.1.49, 2.7.4.7
  4-amino-5-hydroxymethyl-2-methylpyrimidine + ATP = 4-amino-2-methyl-5-(phosphooxymethyl)pyrimidine + ADP + H(+) [RHEA:23096]
  4-amino-2-methyl-5-(phosphooxymethyl)pyrimidine + ATP = 4-amino-2-methyl-5-(diphosphooxymethyl)pyrimidine + ADP [RHEA:19893]
Step 3 of 3: Hydroxymethylpyrimidine/phosphomethylpyrimidine kinase, gene thiD (Synpcc7942_2379), UniProt O85786, EC 2.7.1.49, 2.7.4.7
  4-amino-5-hydroxymethyl-2-methylpyrimidine + ATP = 4-amino-2-methyl-5-(phosphooxymethyl)pyrimidine + ADP + H(+) [RHEA:23096]
  4-amino-2-methyl-5-(phosphooxymethyl)pyrimidine + ATP = 4-amino-2-methyl-5-(diphosphooxymethyl)pyrimidine + ADP [RHEA:19893]
  Function: Catalyzes the phosphorylation of hydroxymethylpyrimidine phosphate (HMP-P) to HMP-PP, and of HMP to HMP-P.

Sub-pathway: thiamine diphosphate from thiamine phosphate
Step 1 of 1: Thiamine-monophosphate kinase, gene thiL (Synpcc7942_2567), UniProt Q54757, EC 2.7.4.16
  thiamine phosphate + ATP = thiamine diphosphate + ADP [RHEA:15913]
  Function: Catalyzes the ATP-dependent phosphorylation of thiamine-monophosphate (TMP) to form thiamine-pyrophosphate (TPP), the active form of vitamin B1.
  Evidence for the pathway: by sequence model

Pathway: thiamine diphosphate biosynthesis (cofactor biosynthesis) in Synechococcus elongatus (strain ATCC 33912 / PCC 7942 / FACHB-805) (Anacystis nidulans R2).
